EC 3.2.1.26: beta-fructofuranosidase (BRENDA) (part 20 of 22)
Reaction: raffinose + H2O = beta-D-fructofuranose + 6-O alpha-D-galactopyranosyl-alpha-D-glucopyranose

Purification:
- alkaline invertase, enzyme I and II, partial; Beta vulgaris [Masuda 1987]
- ammonium sulfate fractionation, DEAE-cellulose column chromatography, and Sephadex G-200 gel filtration; Fusarium solani [Bhatti 2006]
- ammonium sulfate fractionation, DEAE-Sephadex A-25 column chromatography, and Sephacryl S-200 gel filtration; Aspergillus japonicus [Wang 2006]
- ammonium sulfate fractionation, DEAE-Sephadex-A50 chromatography, and HPLC gel filtration on Protein Pak 300 SW; Saccharomyces cerevisiae [Basu 2008]
- ammonium sulfate precipitation and Sephacryl S-200 gel filtration; Solanum lycopersicum [Tauzin 2014]
- ammonium sulfate precipitation, dialysis, Hiload anion exchange chromatography, elution at about 640 mM NaCl, hydrophobic interaction chromatography with phenyl superose column, and gel filtration chromatography on a Pharmacia FPLC unit; Saccharum officinarum [Hussain 2009]
- both soluble acid and alkaline invertase; Pisum sativum [Kim 2010]
- centrifugation after homogenization; Oryza sativa [Jia 2008]
- centrifugation of cell culture medium, supernatants diluted in 50 mM MES-buffer, pH 5.6; Allium cepa [Altenbach 2009]
- centrifugation of must and filtration through 0.45 micrometre membrane, dialysation against distilled water, ultrafiltration with hydrophilic polysulfone membrane with 10 kDa cutoff, concentrate freeze-dried, solubilized in 50 mM Tris-HCl buffer, pH 7.5, purified on Q-Sepharose Fast Flow anion exchange column, gradient of 0-500 mM NaCl in buffer, fractions of around 60 kDa pooled and desalted; Vitis vinifera [Jegou 2009]
- concentration through a 30000MWCO PES, dialyzation in 20 mM sodium phosphate, pH 7, purification with DEAE-Sephacel chormatography column, elution with 0-0.2 M NaCl gradient, invertase active fractions pooled, dialyzed in sodium acetate buffer, pH 5, applied to a DEAE-Sephacel chromatography volumn and eluted; Phaffia rhodozyma [Linde 2009]
- DEAE-cellulose chromatography and Sephacryl S-200 gel filtration; Aspergillus ochraceus [Guimaraes 2007]
- DEAE-cellulose column chromatography and Sephacryl S-200 gel filtration; Aspergillus terreus [Giraldo 2014]
- DEAE-cellulose DE52 column chromatography, Toyopearl butyl-650M column chromatography, and Sepharose CL-4B column chromatography; Aureobasidium pullulans [Yoshikawa 2007]
- DEAE-Sephacel chromatography; Schwanniomyces occidentalis [Alvaro-Benito 2007]
- disrupted cells centrifuged, supernatant and pellet, combined purification and immobilization of chimeric gene product on Avicel (cellulose), or purification of 6-His-tagged enzyme by nickel affinity chromatography with Ni-NTA resin, elution with imidazol gradient (10-250 mM), dialyzed against 50 mM Tris-HCl, pH 7.0, and following immobilization on Nylon-6 microbeads; Zymomonas mobilis [Vallejo-Becerra 2008]
- enzyme form E and L; Solanum lycopersicum [Nakagawa 1971]
- enzyme form F-1; Aspergillus fumigatus [De Rezende 1999]
- external invertase isoforms EINV1, EINV2, EINV3 and EINV4; Saccharomyces cerevisiae [Andjelkovic 2010]
- extracellular and intracellular enzyme; Saccharomyces cerevisiae [Williams 1985]
- extracellular isoform; Paecilomyces variotii [Giraldo 2012]
- F-form and S-form; Cyberlindnera jadinii [Belcarz 2002a]
- green and red tomato fruits homogenized separately in 10 mM NaOAc cold buffer, pH 4.6 containing 1 M NaCl, centrifuged, supernatant precipitated, resuspended in buffer, dialyzed, loaded onto invertase inhibitor of Solanum lycopersicum affinity column, washing with buffer, eluted with 50 mM potassium phosphate buffer, pH 7.5, fractions with invertase activity pooled, loaded onto Hiload 16/60 Superdex 75 column, eluted with 20 mM Na acetate, pH 4.6, containing 150 mM NaCl; Solanum lycopersicum [Reca 2008]
- high molecular weight form, S-form, and low molecular weight form, F-form; Aspergillus nidulans [Chen 1996]
- His tag affinity chromatography; Aspergillus niger [Goosen 2007]
- immobilized metal ion affinity chromatography; Uromyces viciae-fabae [Voegele 2006]
- intracellular and extracellular invertase; Saccharomyces cerevisiae [Goldstein 1975]
- intracellular enzyme; Saccharomyces cerevisiae [Gascon 1968a]
- invertase 1, partial; Lilium auratum [Singh 1984]
- invertase I, IIa and Iib; Hordeum vulgare [Obenland 1993]
- isoenzyme AIV I and AIV II; Pyrus pyrifolia [Hashizume 2003]
- isozymes partially from grape berries by ammonium sulfate fractionation and subcellular fractionation; Vitis labrusca x Vitis vinifera [Pan 2005b]
- leaf material frozen, ground, soluble proteins extracted, precipitated, dialyzed, purified by Con A chromatography, pH 6.8, to separate inhibitors from glycosylated invertase, invertase proteins bound to the Con A column are eluted with buffer containing 15% methyl-alpha-D-glucopyranoside; Cichorium intybus [Kusch 2009]
- lysed cells centrifuged, supernatant purified by nickel-affinity chromatography; Zymomonas mobilis [Chaouachi 2008]
- mitochondrial fraction isolated by several centrifugation steps from filtrate (cheesecloth) of ground and homogenized tubers, final centrifugation step with mannitol gradient (lower fraction excluding the bottom) followed by several washing steps of the pellet, resuspension in 10 mM morpholinepropanesulfonic acid + 70 mM mannitol buffer, pH 7.4, further centrifugation steps to separate mitoplast pellet from intermembrane space and outer membrane and separate the mitoplast pellet after repeated freeze-thawing rupture into matrix supernatant and inner membrane pellet, washed and resuspended in 10 mM morpholinepropanesulfonic acid buffer, pH 7.4; Helianthus tuberosus [Szarka 2008]
- multiple isoforms: INV1, INV2, INV3; Arabidopsis thaliana [Tang 1996]
- native enzyme 37fold by ammonium sulfate fractionation, dialysis, and two steps of ion exchange chromatography; Arthrobacter globiformis [Win 2004]
- native enzyme 53.4fold by ammonium sulfate fractionation, and two steps of gel filtration to homogeneity; Portulaca oleracea [Abdou 2004]
- native enzyme from strain IMI 303386 49.8fold to homogeneity by ammonium sulfate fractionation, anion exchange chromatography, and gel filtration; Aspergillus niger [Nguyen 2005]
- native isozymes soluble acid invertase SAI and cell wall-bound invertase CWI from fruits to homogeneity; Malus domestica [Pan 2005a]
- native soluble alkaline isozyme IT I 144fold from cell suspension culture to homogeneity by ammonium sulfate fractionation, anion exchange chromatography, and gel filtration, and native soluble acid invertase isozyme IT II 130fold from cell suspension culture to homogeneity by ammonium sulfate fractionation, anion exchange and cation exchange chromatography, ConA affinity chromatography, and anion exchange chromatography; Phyllostachys edulis [Liu 2006]
- Ni-NTA affinity resin column chromatography; Agave tequilana [Cortes-Romero 2012]
- Ni-NTA column chromatography; uncultured bacterium [Du 2013]
- nickel affinity column chromatography; Saccharomyces cerevisiae [Sainz-Polo 2013]
- partial; Carica papaya, Saccharomyces cerevisiae, Tropaeolum majus, Pseudomonas fluorescens, Nicotiana glauca, Aspergillus fumigatus, Penicillium brevicompactum [Lopez 1988, Babczinski 1980, Isla 1988, Bugbee 1984, Rojo 1998, Uma 2010]
- Q-Sepharose column chromatography and Sephadex 200 gel filtration; Saccharomyces cerevisiae [Wang 2013a]
- recombinant enzyme; Zymomonas mobilis, Ipomoea batatas [Ait-Abdelkader 2000, Huang 2003]
- recombinant enzyme containing a 6*His-tagged tail; Oryza sativa [Fu 2003]
- recombinant His-tagged isozyme betafruct2 15.1fold from Pichia pastoris strain YIT2 by ammonium sulfate fractionation and cobalt affinity chromatography; Bambusa oldhamii [Hsieh 2006]
- recombinant His-tagged isozyme betafruct3 24.3fold from Pichia pastoris strain YIT3 by ammonium sulfate fractionation and cobalt affinity chromatography; Bambusa oldhamii [Hsieh 2006]
- recombinant His-tagged soluble, vacuolar isozyme lbbetafruct3 5fold from Pichia pastoris by nickel affinity chromatography; Ipomoea batatas [Wang 2005]
- recombinant His-tagged soluble, vacuolar isozyme lbbetalbbetafruct2 7.6fold from Pichia pastoris by nickel affinity chromatography; Ipomoea batatas [Wang 2005]
- recombinant His-tagged wild-type and selenomethionine-labeled enzyme from Escherichia coli strain BL21(DE3); Thermotoga maritima [Alberto 2004]
- recombinant His-tagged wild-type enzyme and mutants E190A and E190D from Escherichia coli strain BL21(DE3) by nickel affinity chromatography and gel filtration; Thermotoga maritima [Alberto 2006]
- recombinant protein; uncultured bacterium [Du 2010]
- recombinant soluble, His-tagged CscA 238fold from Escherichia coli strain BL21(DE3) by metal affinity chromatography; Bifidobacterium animalis subsp. lactis [Janer 2004]
- recombinant truncated cytosolic protein; Lacticaseibacillus paracasei [Martel 2010]
- soluble enzyme; Triticum aestivum [Krishnan 1985]
- supernatant of medium of methanol-induced cell culture precipitated by 80% saturation of ammonium sulfate, centrifuged, resuspended in sodium phosphate buffer, pH 7, dialyzed, and mixed with cobalt-based IMAC resin for 1 h at 4°C, packed into a column, eluted with imidazole; Bambusa oldhamii [Chen 2009]
- truncated version of InvA (residues Lys9-Thr460); Nostoc sp. PCC 7120 = FACHB-418 [Xie 2016]

Renaturation:
- in the presence of carbohydrate considerably enhances the ability of guanidine HCl-denatured extracellular invertase to be renatured relative to intracellular invertase, after incubation with 2.5 M guanidine HCl for increasing periods of time. Less than 1 min is required for maximal renaturation for both extracellular and intracellular invertase; Saccharomyces cerevisiae [Williams 1985]
- inactivated extracellular invertase can be renatured completely after renaturation with guanidine. Endo-beta-N-acetylglucosaminidase H treated extracellular invertase is restored to 40% of its original activity while intracellular invertase remains completely inactive; Saccharomyces cerevisiae [Chu 1985]
- reactivation upon heating at 80°C depends on protein concentration. Irreversible denaturation is observed for carbohydrate-depleted enzyme; Saccharomyces cerevisiae [Acosta 2000]

Application:
- stabilization of enzyme against thermal denaturation by intermolecular and intramolecular crosslinking of the surface nucleophilic functional groups with diisocyanate homobifunctional reagents of various lengths. Crosslinking with 1,4-diisocyanatobutane is most effective in enhancing thermostability. Stability is improved dramatically by crosslinking 0.5 mg/ml of protein with 30 micromol/ml of the reagent. Molecular engineering by crosslinking reduces the first-order thermal denaturation constant at 60°C from 1.567 per min for the native enzyme to 0.437 per min for the stabilized enzyme. The best crosslinking treatment increases the activation energy for denaturation from 391 kJ per mol for the native protein to 466 kJ per mol for the stabilized enzyme; Saccharomyces cerevisiae [Tananchai 2010]
- agriculture (cell wall isozyme CIN2 and the abscisic acid antagonism is a potential intervention point for breeding exsertion during or after drought stress at heading); Oryza sativa [Ji 2005]
- agriculture (increased expression of invertases, among other genes involved in sucrose and starch synthesis and degradation, during clubroot disease caused by the obligate biotrophic protist, Plasmodiophora brassicae); Arabidopsis thaliana [Siemens 2011]
- agriculture (the enzymes invertase, diphosphate-dependent phosphofructokinase and fructose-1,6-bisphosphatase, show distinct activity patterns during development and may affect sugar and acid accumulation and sugar composition of strawberries); Fragaria x ananassa [Basson 2010]
- analysis (comparison of glycolytic and chitinolytic enzyme activities between desert and oasis flies of Phlebotomus papatasi to evaluate potential differences in susceptibility to infection with Leishmania major); Phlebotomus papatasi [Jacobson 2007]
- biofuel production (the expression of INVA and INVB from Zymomonas mobilis in Pichia pastoris yields new catalysts with improved catalytic properties, making them suitable candidates for ethanol production from cane molasses); Zymomonas mobilis [Perez de los Santos 2016]
- food industry (invertase 2 has potential to be applied in food industry since its product, inverted sugar, is used in candies and syrup production, while fructooligosacharides are prebiotics, low calorie and noncariogenic sweeteners); Aspergillus terreus [de Almeida 2018a, de Almeida 2018b]
- food industry (producing short-chain fructooligosaccarides as functional food ingredients); Phaffia rhodozyma [Linde 2009]
- food industry (production of invert sugar); Zymomonas mobilis [Chaouachi 2008]
- food industry (production of invert sugars and prebiotic compounds); [Candida] sake, Goffeauzyma gilvescens, Wickerhamomyces anomalus [Yuivar 2017]
- industry (the expression of INVA and INVB from Zymomonas mobilis in Pichia pastoris yields new catalysts with improved catalytic properties, making them suitable candidates for a number of industrial applications); Zymomonas mobilis [Perez de los Santos 2016]
- nutrition (enzymatic sucrose hydrolysis with invertase entrapped into calcium alginate beads is more attractive for industrial use than the acid hydrolysis process); Saccharomyces cerevisiae [Arruda 1999]
- nutrition (enzymes may be candidates for processing of soybean milk to reduce its flatulence potencial); Aspergillus fumigatus [De Rezende 1999]
- nutrition (the enzyme is important in industrial production of non-crystallizable invert sugar and soft-centered chocolates, development of methods for identification and determination of the enzyme for industrial use from plants); Solanum lycopersicum [Stano 2004]
- pharmacology (putative target for antileishmanian drug development); Leishmania donovani, Leishmania major, Leishmania braziliensis [Belaz 2015]
- synthesis (immobilization by sodium alginate increases enzyme stability); Aspergillus fumigatus, Penicillium brevicompactum [Uma 2010]
- synthesis (immobilization of invertase on a hydrogel comprised of methacrylic acid and N-vinyl pyrrolidone and ethyleneglycol dimethacrylate, converted to nanogel by an emulsification method and further functionalized by Curtius azide reaction. The values of Vmax, maximum reaction rate, of 0.123 unit/mg, Michaelis constant of 7.429 mol/L and energy of activation of 3.511 kJ/mol for the immobilized invertase are comparable with those of the free invertase at optimum conditions. The covalent immobilization enhances the pH and thermal stability of invertase); Saccharomyces cerevisiae [Raj 2011]
- synthesis (immobilization of invertase on a porous silicon layer with appropriate catalytic behavior for the sucrose hydrolysis. The procedure is based on support surface chemical oxidation, silanization, activation with glutaraldehyde and finally covalent bonding of the free enzyme to the functionalized surface. Vmax undergoes a substantial increase of about 30% upon immobilization. The value of Km increases by a factor of 1.53 upon immobilization. The initial activity is still preserved up to 28 days while the free enzyme undergoes a 26% loss of activity after the same period); Cyberlindnera jadinii [Azodi 2011]
- synthesis (immobilization of invertase on polyurethane rigid adhesive foam for application in an enzymatic bioreactor. The kinetic parameters are Km 46.5 mM for immobilized invertase versus 61.2 mM for free invertase. The immobilized invertase derivative maintains 50.1% of initial activity, i.e. 69.17 U/g support, for 8 months. The bioreactor shows the best production of inverted sugar syrup using up-flow rate of 0.48 l/h with average conversion of 10.64%/h at a feeding rate of 104 /h); Saccharomyces cerevisiae [Cadena 2011]
- synthesis (immobilization using anion-exchange resin WA-30 and cross-linking with glutaraldehyde depresses the hydrolysis reaction of isoform F2); Aspergillus oryzae [Kurakake 2010]
- synthesis (improved enzyme production by exposure of cells to 0.06 mg/ml N-methyl-N-nitro-N-nitrosoguanidine 0.06 mg/ml for 20 min. The resulting strain NG-5 offers improved extracellular beta-fructofuranidose production of 34 U/ml/min compared to the wild-type strain's 1.15 U/ml/min. A 40fold increase of beta-fructofuranidose activity can be achieved with the process parameters incubation period 48 h, sucrose concentration 5.0 g/l, initial pH of 6.0, inoculum size 2.0% v/v, 16 h old, and urea concentration of 0.2%, w/v); Cyberlindnera jadinii [Ali 2009]
- synthesis (production of high levels of cell extract and extracellular invertases when grown under submerged fermentation and solid-state fermentation, using agroindustrial products or residues as substrates, mainly soy bran and wheat bran, at 40°C for 72 h and 96 h, respectively. Addition of glucose or fructose in submerged fermentation inhibits enzyme production, while the addition of 1% (w/v) peptone as organic nitrogen source enhances the production by 3.7fold. 1% (w/v) (NH4)2HPO4 inhibits enzyme production around 80%); Paecilomyces variotii [Giraldo 2012]

References:
[Goldstein 1975] Goldstein, A.; Lampen, J.O. beta-D-Fructofuranoside fructohydrolase from yeast (1975), Methods Enzymol., 42C, 504-511.
[Lopez 1988] Lopez, M.E.; Vattuone, M.A.; Sampietro, A.R. Partial purification and properties of invertase from Carica papaya fruits (1988), Phytochemistry, 27, 3077-3081.
[Gascon 1968a] Gascon, S.; Lampen, J.O. Purification of the internal invertase of yeast (1968), J. Biol. Chem., 243, 1567-1572.
[Nakagawa 1971] Nakagawa, H.; Kawasaki, Y.; Ogura, N.; Takehana, H. Purification and some properties of two types of beta-fructofuranosidase from tomato fruit (1971), Agric. Biol. Chem., 36, 18-26.
[Masuda 1987] Masuda, H.; Takahashi, T.; Sugawara, S. The occurence and properties of alkaline invertase in mature roots of sugar beets (1987), Agric. Biol. Chem., 51, 2309-2314.
[Arruda 1999] Arruda, L.M.O.; Vitolo, M. Characterization of invertase entrapped into calcium alginate beads (1999), Appl. Biochem. Biotechnol., 81, 23-33.
[Williams 1985] Williams, R.S.; Trumbly, R.J.; MacColl, R.; Trimble, R.B.; Maley, F. Comparative properties of amplified external and internal invertase from the yeast SUC2 gene (1985), J. Biol. Chem., 260, 13334-13341.
[Chu 1985] Chu, F.K.; Takase, K.; Guarino, D.; Maley, F. Diverse properties of external and internal forms of yeast invertase derived from the same gene (1985), Biochemistry, 24, 6125-6132.
[Krishnan 1985] Krishnan, H.B.; Blanchette, J.T.; Okita, T.W. Wheat invertases. Characterization of cell wall-bound and soluble forms (1985), Plant Physiol., 78, 241-245.
[Singh 1984] Singh, M.B.; Knox, R.B. Invertases of lilium pollen. Characterization and activity during in vitro germination (1984), Plant Physiol., 74, 510-515.
[Babczinski 1980] Babczinski, P. Partial purification, characterization and localization of the membrane-associated invertase of yeast (1980), Biochim. Biophys. Acta, 614, 121-133.
[Isla 1988] Isla, M.I.; Vattuone, M.A.; Gutierrez, M.I.; Sampietro, A.R. Acid invertase from Tropaeolum leaves (1988), Phytochemistry, 27, 1993-1998.
[Bugbee 1984] Bugbee, W.M. Partial purification and properties of an invertase from Pseudomonas fluorescens (1984), Can. J. Microbiol., 30, 1326-1329.
[Chen 1996] Chen, J.; Saxton, J.; Hemming, F.W.; Peberdy, J.F. Purification and partial characterization of the high and low molecular weight (S- and F-form) of invertase secreted by Aspergillus nidulans (1996), Biochim. Biophys. Acta, 1296, 207-218.
[Tang 1996] Tang, X.; Ruffner, H.P.; Scholes, J.D.; Rolfe, S.A. Purification and characterisation of soluble invertases from leaves of Arabidopsis thaliana (1996), Planta, 198, 17-23.
[Obenland 1993] Obenland, D.M.; Simmen, U.; Boller, T.; Wiemken, A. Purification and characterization of three soluble invertases from barley (Hordeum vulgare L.) leaves (1993), Plant Physiol., 101, 1331-1339.
[Rojo 1998] Rojo, H.P.; Quiroga, E.N.; Vattuone, M.A.; Sampietro, A.R. Nicotiana glauca invertase: characterization and effects of endogenous alkaloids (1998), Phytochemistry, 49, 965-969.
[De Rezende 1999] De Rezende, S.T.; Felix, C.R. Production and characterization of raffinose-hydrolysing and invertase activities of Aspergillus fumigatus (1999), Folia Microbiol. (Praha), 44, 191-195.
[Belcarz 2002a] Belcarz, A.; Ginalska, G.; Lobarzewski, J.; Penel, C. The novel non-glycosylated invertase from Candida utilis (the properties and the conditions of production and purification) (2002), Biochim. Biophys. Acta, 1594, 40-53.
[Acosta 2000] Acosta, N.; Beldarrain, A.; Rodriguez, L.; Alonso, Y. Characterization of recombinant invertase expressed in methylotrophic yeasts (2000), Biotechnol. Appl. Biochem., 32, 179-187.
[Ait-Abdelkader 2000] Ait-Abdelkader, N.; De Caro, A.; Guzzo, J.; Michel, G.P.F.; Baratti, J.C. The intracellular sucrase (SacA) of Zymomonas mobilis is not involved in sucrose assimilation (2000), Biotechnol. Lett., 22, 461-467.
[Fu 2003] Fu, R.H.; Wang, Y.L.; Sung, H.Y. Cloning, characterization and functional expression of a new beta-D-fructofuranosidase (Osbetafruct2) cDNA from Oryza sativa (2003), Biotechnol. Lett., 25, 455-459.
[Huang 2003] Huang, W.C.; Wang, A.Y.; Wang, L.T.; Sung, H.Y. Expression and characterization of sweet potato invertase in Pichia pastoris (2003), J. Agric. Food Chem., 51, 1494-1499.
[Hashizume 2003] Hashizume, H.; Tanase, K.; Shiratake, K.; Mori, H.; Yamaki, S. Purification and characterization of two soluble acid invertase isozymes from Japanese pear fruit (2003), Phytochemistry, 63, 125-129.
[Alberto 2006] Alberto, F.; Jordi, E.; Henrissat, B.; Czjzek, M. Crystal structure of inactivated Thermotoga maritima invertase in complex with the trisaccharide substrate raffinose (2006), Biochem. J., 395, 457-462.
[Win 2004] Win, T.T.; Isono, N.; Kusnadi, Y.; Watanabe, K.; Obae, K.; Ito, H.; Matsui, H. Enzymatic synthesis of two novel non-reducing oligosaccharides using transfructosylation activity with beta-fructofuranosidase from Arthrobacter globiformis (2004), Biotechnol. Lett., 26, 499-503.
[Abdou 2004] Abdou, H.M. Purification and properties of invertase from Portulaca oleracea plant (2004), Egypt. J. Biotechnol., 16, 317-330.
[Liu 2006] Liu, C.; Huang, L.; Chang, C.; Sung, H. Purification and characterization of soluble invertases from suspension-cultured bamboo (Bambusa edulis) cells (2006), Food Chem., 96, 621-631.
[Wang 2005] Wang, L.T.; Wang, A.Y.; Hsieh, C.W.; Chen, C.Y.; Sung, H.Y. Vacuolar invertases in sweet potato: molecular cloning, characterization, and analysis of gene expression (2005), J. Agric. Food Chem., 53, 3672-3678.
[Hsieh 2006] Hsieh, C.W.; Liu, L.K.; Yeh, S.H.; Chen, C.F.; Lin, H.I.; Sung, H.Y.; Wang, A.Y. Molecular cloning and functional identification of invertase isozymes from green bamboo Bambusa oldhamii (2006), J. Agric. Food Chem., 54, 3101-3107.
[Alberto 2004] Alberto, F.; Bignon, C.; Sulzenbacher, G.; Henrissat, B.; Czjzek, M. The three-dimensional structure of invertase (beta-fructosidase) from Thermotoga maritima reveals a bimodular arrangement and an evolutionary relationship between retaining and inverting glycosidases (2004), J. Biol. Chem., 279, 18903-18910.
[Pan 2005a] Pan, Q.; Zou, K.; Peng, C.; Wang, X.; Zhang, D. Purification, biochemical and immunological characterization of acid invertases from apple fruit (2005), J. Integr. Plant Biol., 47, 50-59.
[Stano 2004] Stano, J.; Micieta, K.; Tintemann, H.; Kovacs, P. Identification and determination of invertase secreted by tomato cells (2004), Pharmazie, 59, 323-324.
[Pan 2005b] Pan, Q.; Li, M.; Peng, C.; Zhang, N.; Zou, X.; Zou, K.; Wang, X.; Yu, X.; Wang, X.; Zhang, D. Abscisic acid activates acid invertases in developing grape berry (2005), Physiol. Plant., 125, 157-170.
[Ji 2005] Ji, X.M.; Raveendran, M.; Oane, R.; Ismail, A.; Lafitte, R.; Bruskiewich, R.; Cheng, S.H.; Bennett, J. Tissue-specific expression and drought responsiveness of cell-wall invertase genes of rice at flowering (2005), Plant Mol. Biol., 59, 945-964.
[Nguyen 2005] Nguyen, Q.D.; Rezessy-Szabo, J.M.; Bhat, M.K.; Hoschke, A. Purification and some properties of beta-fructofuranosidase from Aspergillus niger IMI 303386 (2005), Process Biochem., 40, 2461-2466.
[Janer 2004] Janer, C.; Rohr, L.M.; Pelaez, C.; Laloi, M.; Cleusix, V.; Requena, T.; Meile, L. Hydrolysis of oligofructoses by the recombinant beta-fructofuranosidase from Bifidobacterium lactis (2004), Syst. Appl. Microbiol., 27, 279-285.
[Basu 2008] Basu, A.; Chaudhuri, P.; Malakar, D.; Ghosh, A.K. Co-purification of glucanase with acid trehalase-invertase aggregate in Saccharomyces cerevisiae (2008), Biotechnol. Lett., 30, 299-304.
[Guimaraes 2007] Guimaraes, L.H.; Terenzi, H.F.; Polizeli, M.d.; Jorge, J.A. Production and characterization of a thermostable extracellular beta-D-fructofuranosidase produced by Aspergillus ochraceus with agroindustrial residues as carbon sources (2007), Enzyme Microb. Technol., 42, 52-57.
[Goosen 2007] Goosen, C.; Yuan, X.L.; van Munster, J.M.; Ram, A.F.; van der Maarel, M.J.; Dijkhuizen, L. Molecular and biochemical characterization of a novel intracellular invertase from Aspergillus niger with transfructosylating activity (2007), Eukaryot. Cell, 6, 674-681.
[Jacobson 2007] Jacobson, R.L.; Studentsky, L.; Schlein, Y. Glycolytic and chitinolytic activities of Phlebotomus papatasi (Diptera: Psychodidae) from diverse ecological habitats (2007), Folia Parasitol., 54, 301-309.
[Bhatti 2006] Bhatti, H.N.; Asgher, M.; Abbas, A.; Nawaz, R.; Sheikh, M.A. Studies on kinetics and thermostability of a novel acid invertase from Fusarium solani (2006), J. Agric. Food Chem., 54, 4617-4623.
[Yoshikawa 2007] Yoshikawa, J.; Amachi, S.; Shinoyama, H.; Fujii, T. Purification and some properties of beta-fructofuranosidase I formed by Aureobasidium pullulans DSM 2404 (2007), J. Biosci. Bioeng., 103, 491-493.
[Alvaro-Benito 2007] Alvaro-Benito, M.; de Abreu, M.; Fernandez-Arrojo, L.; Plou, F.J.; Jimenez-Barbero, J.; Ballesteros, A.; Polaina, J.; Fernandez-Lobato, M. Characterization of a beta-fructofuranosidase from Schwanniomyces occidentalis with transfructosylating activity yielding the prebiotic 6-kestose (2007), J. Biotechnol., 132, 75-81.
[Wang 2006] Wang, L.; Zhou, H. ISOLATION AND IDENTIFICATION OF A NOVEL ASPERGILLUS JAPONICUS JN19 PRODUCING ?-FRUCTOFURANOSIDASE AND CHARACTERIZATION OF THE ENZYME (2006), J. Food Biochem., 30, 641-658.
[Voegele 2006] Voegele, R.T.; Wirsel, S.; Moell, U.; Lechner, M.; Mendgen, K. Cloning and characterization of a novel invertase from the obligate biotroph Uromyces fabae and analysis of expression patterns of host and pathogen invertases in the course of infection (2006), Mol. Plant Microbe Interact., 19, 625-634.
[Jegou 2009] Jegou, S.; Conreux, A.; Villaume, S.; Hovasse, A.; Schaeffer, C.; Cilindre, C.; Van Dorsselaer, A.; Jeandet, P. One step purification of the grape vacuolar invertase (2009), Anal. Chim. Acta, 638, 75-78.
[Linde 2009] Linde, D.; Macias, I.; Fernandez-Arrojo, L.; Plou, F.J.; Jimenez, A.; Fernandez-Lobato, M. Molecular and biochemical characterization of a beta-fructofuranosidase from Xanthophyllomyces dendrorhous (2009), Appl. Environ. Microbiol., 75, 1065-1073.
[Reca 2008] Reca, I.B.; Brutus, A.; DAvino, R.; Villard, C.; Bellincampi, D.; Giardina, T. Molecular cloning, expression and characterization of a novel apoplastic invertase inhibitor from tomato (Solanum lycopersicum) and its use to purify a vacuolar invertase (2008), Biochimie, 90, 1611-1623.
[Chaouachi 2008] Chaouachi, M.; El Malki, R.; Berard, A.; Romaniuk, M.; Laval, V.; Brunel, D.; Bertheau, Y. Development of a real-time PCR method for the differential detection and quantification of four solanaceae in GMO analysis: potato (Solanum tuberosum), tomato (Solanum lycopersicum), eggplant (Solanum melongena), and pepper (Capsicum annuum) (2008), J. Agric. Food Chem., 56, 1818-1828.
[Vallejo-Becerra 2008] Vallejo-Becerra, V.; Vasquez-Bahena, J.M.; Santiago-Hernandez, J.A.; Hidalgo-Lara, M.E. Immobilization of the recombinant invertase INVB from Zymomonas mobilis on Nylon-6 (2008), J. Ind. Microbiol. Biotechnol., 35, 1289-1295.
[Kusch 2009] Kusch, U.; Harms, K.; Rausch, T.; Greiner, S. Inhibitors of plant invertases do not affect the structurally related enzymes of fructan metabolism (2009), New Phytol., 181, 601-612.
[Chen 2009] Chen, T.H.; Huang, Y.C.; Yang, C.S.; Yang, C.C.; Wang, A.Y.; Sung, H.Y. Insights into the catalytic properties of bamboo vacuolar invertase through mutational analysis of active site residues (2009), Phytochemistry, 70, 25-31.
[Altenbach 2009] Altenbach, D.; Rudino-Pinera, E.; Olvera, C.; Boller, T.; Wiemken, A.; Ritsema, T. An acceptor-substrate binding site determining glycosyl transfer emerges from mutant analysis of a plant vacuolar invertase and a fructosyltransferase (2009), Plant Mol. Biol., 69, 47-56.
[Hussain 2009] Hussain, A.; Rashid, M.H.; Perveen, R.; Ashraf, M. Purification, kinetic and thermodynamic characterization of soluble acid invertase from sugarcane (Saccharum officinarum L.) (2009), Plant Physiol. Biochem., 47, 188-194.
[Jia 2008] Jia, L.; Zhang, B.; Mao, C.; Li, J.; Wu, Y.; Wu, P.; Wu, Z. OsCYT-INV1 for alkaline/neutral invertase is involved in root cell development and reproductivity in rice (Oryza sativa L.) (2008), Planta, 228, 51-59.
[Szarka 2008] Szarka, A.; Horemans, N.; Passarella, S.; Tarcsay, A.; Orsi, F.; Salgo, A.; Banhegyi, G. Demonstration of an intramitochondrial invertase activity and the corresponding sugar transporters of the inner mitochondrial membrane in Jerusalem artichoke (Helianthus tuberosus L.) tubers (2008), Planta, 228, 765-775.
[Ali 2009] Ali, S.; Ashiq, M. Enhanced production of an extracellular beta-D-fructofuranosidase fructohydrolase from a 2-deoxy-D-glucose stabilized mutant of Candida utilis (2009), Appl. Biochem. Biotechnol., 159, 453-463.
[Tananchai 2010] Tananchai, P.; Chisti, Y. Stabilization of invertase by molecular engineering (2010), Biotechnol. Prog., 26, 111-117.
[Andjelkovic 2010] Andjelkovic, U.; Picuric, S.; Vujcic, Z. Purification and characterisation of Saccharomyces cerevisiae external invertase isoforms (2010), Food Chem., 120, 799-804.
[Basson 2010] Basson, C.; Groenewald, J.; Kossmann, J.; Cronje, C.; Bauer, R. Sugar and acid-related quality attributes and enzyme activities in strawberry fruits: Invertase is the main sucrose hydrolysing enzyme (2010), Food Chem., 121, 1156-1162.
[Kurakake 2010] Kurakake, M.; Masumoto, R.; Maguma, K.; Kamata, A.; Saito, E.; Ukita, N.; Komaki, T. Production of fructooligosaccharides by beta-fructofuranosidases from Aspergillus oryzae KB (2010), J. Agric. Food Chem., 58, 488-492.
[Martel 2010] Martel, C.M.; Warrilow, A.G.; Jackson, C.J.; Mullins, J.G.; Togawa, R.C.; Parker, J.E.; Morris, M.S.; Donnison, I.S.; Kelly, D.E.; Kelly, S.L. Expression, purification and use of the soluble domain of Lactobacillus paracasei beta-fructosidase to optimise production of bioethanol from grass fructans (2010), Biores. Technol., 101, 4395-4402.
[Raj 2011] Raj, L.; Chauhan, G.S.; Azmi, W.; Ahn, J.H.; Manuel, J. Kinetics study of invertase covalently linked to a new functional nanogel (2011), Biores. Technol., 102, 2177-2184.
[Cadena 2011] Cadena, P.G.; Wiggers, F.N.; Silva, R.A.; Lima Filho, J.L.; Pimentel, M.C. Kinetics and bioreactor studies of immobilized invertase on polyurethane rigid adhesive foam (2011), Biores. Technol., 102, 513-518.
[Uma 2010] Uma, C.; Kumar, K. Purification and characterization of invertase from Aspergillus fumigatus and Penicillium brevicompactum (2010), Biosci. Biotechnol. Res. Asia, 7, 347-352.
[Kim 2010] Kim, D.; Park, S.Y.; Chung, Y.; Park, J.; Lee, S.; Lee, T.K. Biochemical characterization of soluble acid and alkaline invertases from shoots of etiolated pea seedlings (2010), J. Integr. Plant Biol., 52, 536-548.
[Azodi 2011] Azodi, M.; Falamaki, C.; Mohsenifar, A. Sucrose hydrolysis by invertase immobilized on functionalized porous silicon (2011), J. Mol. Catal. B, 69, 154-160.
[Siemens 2011] Siemens, J.; Gonzalez, M.C.; Wolf, S.; Hofmann, C.; Greiner, S.; DU, Y.; Rausch, T.; Roitsch, T.; Ludwig-Mueller, J. Extracellular invertase is involved in the regulation of clubroot disease in Arabidopsis thaliana (2011), Mol. Plant Pathol., 12, 247-262.
[Du 2010] Du, L.; Pang, H.; Hu, Y.; Wei, Y.; Huang, R. Expression and characterization in E. coli of a neutral invertase from a metagenomic library (2010), World J. Microbiol. Biotechnol., 26, 419-428.
[Giraldo 2012] Giraldo, M.; da Silva, T.; Salvato, F.; Terenzi, H.; Jorge, J.; Guimaraes, L. Thermostable invertases from Paecylomyces variotii produced under submerged and solid-state fermentation using agroindustrial residues (2012), World J. Microbiol. Biotechnol., 28, 463.
[Cortes-Romero 2012] Cortes-Romero, C.; Martinez-Hernandez, A.; Mellado-Mojica, E.; Lopez, M.G.; Simpson, J. Molecular and functional characterization of novel fructosyltransferases and invertases from Agave tequilana (2012), PLoS ONE, 7, e35878.
[Wang 2013a] Wang, S.A.; Li, F.L. Invertase SUC2 Is the key hydrolase for inulin degradation in Saccharomyces cerevisiae (2013), Appl. Environ. Microbiol., 79, 403-406.
[Tauzin 2014] Tauzin, A.S.; Sulzenbacher, G.; Lafond, M.; Desseaux, V.; Reca, I.B.; Perrier, J.; Bellincampi, D.; Fourquet, P.; Leveque, C.; Giardina, T. Functional characterization of a vacuolar invertase from Solanum lycopersicum: post-translational regulation by N-glycosylation and a proteinaceous inhibitor (2014), Biochimie, 101, 39-49.
[Sainz-Polo 2013] Sainz-Polo, M.A.; Ramirez-Escudero, M.; Lafraya, A.; Gonzalez, B.; Marin-Navarro, J.; Polaina, J.; Sanz-Aparicio, J. Three-dimensional structure of Saccharomyces invertase: role of a non-catalytic domain in oligomerization and substrate specificity (2013), J. Biol. Chem., 288, 9755-9766.
[Du 2013] Du, L.; Pang, H.; Wang, Z.; Lu, J.; Wei, Y.; Huang, R. Characterization of an invertase with pH tolerance and truncation of its N-terminal to shift optimum activity toward neutral pH (2013), PLoS ONE, 8, e62306.
[Giraldo 2014] Giraldo, M.A.; Goncalves, H.B.; Furriel, R.d.o.s..P.; Jorge, J.A.; Guimaraes, L.H. Characterization of the co-purified invertase and beta-glucosidase of a multifunctional extract from Aspergillus terreus (2014), World J. Microbiol. Biotechnol., 30, 1501-1510.
[Belaz 2015] Belaz, S.; Rattier, T.; Lafite, P.; Moreau, P.; Routier, F.H.; Robert-Gangneux, F.; Gangneux, J.P.; Daniellou, R. Identification, biochemical characterization, and in-vivo expression of the intracellular invertase BfrA from the pathogenic parasite Leishmania major (2015), Carbohydr. Res., 415, 31-38 .
[Perez de los Santos 2016] Perez de los Santos, A.I.; Cayetano-Cruz, M.; Gutierrez-Anton, M.; Santiago-Hernandez, A.; Plascencia-Espinosa, M.; Farres, A.; Hidalgo-Lara, M.E. Improvement of catalytical properties of two invertases highly tolerant to sucrose after expression in Pichia pastoris. Effect of glycosylation on enzyme properties (2016), Enzyme Microb. Technol., 83, 48-56 .
[Yuivar 2017] Yuivar, Y.; Barahona, S.; Alcaino, J.; Cifuentes, V.; Baeza, M. Biochemical and thermodynamical characterization of glucose oxidase, invertase, and alkaline phosphatase secreted by antarctic yeasts (2017), Front. Mol. Biosci., 4, 86 .
[Xie 2016] Xie, J.; Cai, K.; Hu, H.X.; Jiang, Y.L.; Yang, F.; Hu, P.F.; Cao, D.D.; Li, W.F.; Chen, Y.; Zhou, C.Z. Structural analysis of the catalytic mechanism and substrate specificity of Anabaena akaline invertase InvA reveals a novel glucosidase (2016), J. Biol. Chem., 291, 25667-25677 .
[de Almeida 2018a] de Almeida, M.; Guimaraes, V.; Falkoski, D.; de Camargo, B.; Fontes-Santana, G.; Maitan-Alfenas, G.; de Rezende, S. Purification and characterization of an invertase and a transfructosylase from Aspergillus terreus (2018), J. Food Biochem., 42, e12551.
[de Almeida 2018b] de Almeida, M.; Guimaraes, V.; Falkoski, D.; de Camargo, B.; Fontes-Santana, G.; Maitan-Alfenas, G.; de Rezende, S. Purification and characterization of an invertase and a transfructosylase from Aspergillus terreus (2018), J. Food Biochem., 42, e12551 .